Reaction: UDP-N-acetylmuramoyl-L-alanyl-D-glutamyl-L-lysyl-D-alanyl-D-alanine + L-Seryl-tRNA(Ala) <-> tRNA(Ala) + UDP-N-acetylmuramoyl-L-alanyl-D-glutamyl-N6-(L-seryl)-L-lysyl-D-alanyl-D-alanine (SABIO-RK)
MetaNetX Reaction: MNXR131098

Lactobacillus viridescens: UDP-N-acetylmuramoylpentapeptide-lysine N6-alanyltransferase (EC 2.3.2.10), femX (Q9EY50). Source: Kinetic and mechanistic characterization of recombinant Lactobacillus viridescens FemX (UDP-N-acetylmuramoyl pentapeptide-lysine N6-alanyltransferase) (PMID 12679335).
  L-Seryl-tRNA(Ala) + UDP-N-acetylmuramoyl-L-alanyl-D-glutamyl-L-lysyl-D-alanyl-D-alanine => UDP-N-acetylmuramoyl-L-alanyl-D-glutamyl-N6-(L-seryl)-L-lysyl-D-alanyl-D-alanine + tRNA(Ala); rate law Michaelis-Menten; recombinant; pH 7.5, 25 °C; kcat 4.333 ± 0.3 s^-1, concentration(L-Seryl-tRNA(Ala)) 0.0001 M, concentration(unknown compound) 0.001 to 0.0025 mg/ml, concentration(UDP-N-acetylmuramoyl-L-alanyl-D-glutamyl-L-lysyl-D-alanyl-D-alanine) 1e-05 to 0.00015 M, Km(UDP-N-acetylmuramoyl-L-alanyl-D-glutamyl-L-lysyl-D-alanyl-D-alanine) 4.2e-05 ± 4e-06 M
  UDP-N-acetylmuramoyl-L-alanyl-D-glutamyl-L-lysyl-D-alanyl-D-alanine + L-Seryl-tRNA(Ala) => tRNA(Ala) + UDP-N-acetylmuramoyl-L-alanyl-D-glutamyl-N6-(L-seryl)-L-lysyl-D-alanyl-D-alanine; rate law Michaelis-Menten; recombinant; pH 7.5, 25 °C; Km(L-Seryl-tRNA(Ala)) 1.8e-05 ± 2e-06 M, kcat 4.333 ± 0.2667 s^-1, concentration(unknown compound) 0.001 to 0.0025 mg/ml, concentration(L-Seryl-tRNA(Ala)) 5e-06 to 8e-05 M, concentration(UDP-N-acetylmuramoyl-L-alanyl-D-glutamyl-L-lysyl-D-alanyl-D-alanine) 0.0002 M